A compound

Properties
  Sequence: Ala Val Ser Glu His Gln Leu Leu His Asp Lys Gly Lys Ser Ile Gln Asp Leu Arg Arg Arg Phe Phe Leu His His Leu Ile Ala Glu Ile His Thr Ala Glu Ile
  Type: Peptide
  Organism: Human [UP:PTHR_HUMAN]

Classification
  Bioactive peptides > Calcium-regulating peptides > Others

The compound described above: Parathyroid hormone-related peptide (1-36)
KEGG compound C16052
Also called: PTHrP (1-36)

Cross-references
  PubChem: 47205362
  NIKKAJI: J2.796.937B
